Complement C3 (C3, UniProt P01024)

Organism: Homo sapiens

Function
C3 plays a central role in the activation of the complement system. Its processing by C3 convertase is the central reaction in both classical and alternative complement pathways. After activation C3b can bind covalently, via its reactive thioester, to cell surface carbohydrates or immune aggregates.

Reactions it takes part in
Complement C3 => Complement C3a + Complement C3b

Regulation
Complement C3 activates (+) Complement C3b
Complement C3 activates (+) Complement C3a
Fb,C3 with H2O activates (+) Complement C3
MBL2,MASP1,MASP2 complex activates (+) Complement C3
[MBL2,MASP1,MASP2 complex:Carbohydrate] activates (+) Complement C3
C3C5 convertase (1) activates (+) Complement C3
C3C5 convertase (2) activates (+) Complement C3
Complement C3 activates (+) Complement C3
Complement C3 activates (+) [Water:Complement C3]
Water activates (+) [Water:Complement C3]
Complement factor B activates (+) [Complement factor B:Complement C3:Water]
[Water:Complement C3] activates (+) [Complement factor B:Complement C3:Water]
Magnesium activates (+) [Complement factor B:Complement C3:Water]
[Complement factor B:Complement C3:Water] activates (+) [Complement factor B:Complement C3b]
[Complement factor B:Complement C3:Water] activates (+) Complement C3a